# BGLF4

Organism: Homo sapiens
Source: iPTMnet

Substrates (phosphorylation sites) (1):
- IRF3 (interferon regulatory factor 3): S339 (RLIMS-P); S123 (SIGNOR); S173 (SIGNOR); T180 (SIGNOR); PMID 19052084
